Relations of Homo sapiens CSAG4 in Comparative Toxicogenomics Database, through Pathway Commons

CSAG4 is affected by butanal [PMID 26079696]; pentanal [PMID 26079696]; propanal [PMID 26079696].